A compound

Properties:
  Formula: C36H38N2O6
  Exact mass: 594.2730
  Mol weight: 594.69

The compound described above: Obamegine
KEGG compound C06513
Also called: (+)-Obamegine; Stepholine

Cross-references:
  CAS: 479-37-8
  PubChem: 8744
  KNApSAcK: C00025981
  NIKKAJI: J12.356K
